LysR family transcriptional regulator, arginine and lysine transport system/DNA replication regulator
KEGG ortholog K05596
Symbol: argP, iciA

## Functional classification
* KEGG Orthology (KO) > Brite Hierarchies > Protein families: genetic information processing > Transcription factors
* KEGG Orthology (KO) > Brite Hierarchies > Protein families: genetic information processing > Chromosome and associated proteins
* Transcription factors > Prokaryotic type > Helix-turn-helix > LysR family
* Chromosome and associated proteins > Prokaryotic type > Nucleoid associated proteins > Other nucleoid associated proteins

## Genes in model organisms
* Escherichia coli K-12 MG1655: argP
* Mycobacterium tuberculosis H37Rv: Rv1985c
* Pseudomonas aeruginosa PAO1: iciA

## Cross-references
* COG: COG0583

## References
* Nandineni MR and Gowrishankar J. Evidence for an arginine exporter encoded by yggA (argO) that is regulated by the LysR-type transcriptional regulator ArgP in Escherichia coli. J Bacteriol 186:3539-46 (2004) doi:10.1128/JB.186.11.3539-3546.2004
* Azam TA and Ishihama A. Twelve species of the nucleoid-associated protein from Escherichia coli. Sequence recognition specificity and DNA binding affinity. J Biol Chem 274:33105-13 (1999) doi:10.1074/jbc.274.46.33105
